MNXR165080: 2.1.1.M65

Reaction: S-adenosyl-L-homocysteine + H(+) + HDM2BOA-glucoside = S-adenosyl-L-methionine + DIM2BOA-beta-D-glucoside
Mass and charge balanced.
EC numbers: 2.1.1.M65

The same reaction in each source database:
- MetaCyc RXN-20782 (2.1.1.M65): S-adenosyl-L-methionine + DIM2BOA-beta-D-glucoside => S-adenosyl-L-homocysteine + HDM2BOA-glucoside + H+
